Olfr67 (MGI:MGI:1341911)
GO-CAM causal activity model. Organism: Mus musculus.

Annotated activities:
- Or52z1 acts causally upstream of or within sensory perception of smell [sequence alignment: PMID 14611657]
- Or52z1 acts causally upstream of or within G protein-coupled receptor signaling pathway [sequence alignment: PMID 14611657]
- Or52z1 has olfactory receptor activity [sequence alignment: PMID 14611657]
Other statements:
- Or52z1 (located in membrane) [sequence alignment: PMID 14611657]